Type: complex
Organism: Homo sapiens

Targets:
1. [this complex] up-regulates the activity of HJURP by binding. PMID 38951710

Regulator: CENP-A recruiting complex
Identifier: SIGNOR-C632
Members: MIS18BP1, OIP5, MIS18A